A compound

Properties:
- Formula: C6H10O3
- Exact mass: 130.0630
- Mol weight: 130.14

The compound described above: Ethyl 3-oxobutanoate
KEGG compound C03500
Also called: Ethyl acetoacetate

Cross-references:
- CAS: 141-97-9
- PubChem: 6312
- ChEBI: 4893
- PDB-CCD: EAC[PDBj]
- J-GLOBAL: J4.493H
